Left side:
- 17alpha-estradiol [17α-estradiol]: CHEBI:17160; formula C18H24O2, charge 0; SMILES C[C@]12CC[C@@H]3c4ccc(O)cc4CC[C@H]3[C@@H]1CC[C@H]2O
- UDP-alpha-D-glucuronate [UDP-α-D-glucuronate(3−)]: CHEBI:58052; formula C15H19N2O18P2, charge -3; SMILES O=C([O-])[C@H]1O[C@H](OP(=O)([O-])OP(=O)([O-])OC[C@H]2O[C@@H](n3ccc(=O)[nH]c3=O)[C@H](O)[C@@H]2O)[C@H](O)[C@@H](O)[C@@H]1O
Right side:
- 17alpha-estradiol 17-O-(beta-D-glucuronate) [17α-estradiol 17-O-(β-D-glucuronide)(1−)]: CHEBI:136642; formula C24H31O8, charge -1; SMILES C[C@]12CC[C@@H]3c4ccc(O)cc4CC[C@H]3[C@@H]1CC[C@H]2O[C@@H]1O[C@H](C(=O)[O-])[C@@H](O)[C@H](O)[C@H]1O
- UDP [UDP(3−)]: CHEBI:58223; formula C9H11N2O12P2, charge -3; SMILES O=c1ccn([C@@H]2O[C@H](COP(=O)([O-])OP(=O)([O-])[O-])[C@@H](O)[C@H]2O)c(=O)[nH]1
- H(+) [hydron]: CHEBI:15378; formula H, charge 1; SMILES [H+]
Reaction SMILES (left to right): [H][C@@]12CCC3=C(C=CC(O)=C3)[C@@]1([H])CC[C@]1(C)[C@H](O)CC[C@@]21[H].O=C1C=CN([C@@H]2O[C@H](COP(=O)([O-])OP(=O)([O-])O[C@H]3O[C@H](C(=O)[O-])[C@@H](O)[C@H](O)[C@H]3O)[C@@H](O)[C@H]2O)C(=O)N1>>[H][C@@]12CCC3=C(C=CC(O)=C3)[C@@]1([H])CC[C@]1(C)[C@H](O[C@@H]3O[C@H](C(=O)[O-])[C@@H](O)[C@H](O)[C@H]3O)CC[C@@]21[H].O=C1C=CN([C@@H]2O[C@H](COP(=O)([O-])OP(=O)([O-])[O-])[C@@H](O)[C@H]2O)C(=O)N1.[H+]
Status: approved, chemically balanced.

Enzymes curated in Swiss-Prot (9 proteins, 3 organisms):
- Homo sapiens (Human): UGT2B17, UDP-glucuronosyltransferase 2B17 (O75795; physiological direction left-to-right; experimental; PMID:23288867); UGT2B4, UDP-glucuronosyltransferase 2B4 (P06133; physiological direction left-to-right; experimental; PMID:18719240); UGT2A1, UDP-glucuronosyltransferase 2A1 (P0DTE4; physiological direction left-to-right; experimental; PMID:18719240, PMID:23288867); UGT2B7, UDP-glucuronosyltransferase 2B7 (P16662; physiological direction left-to-right; experimental; PMID:18719240, PMID:23288867)
- Rattus norvegicus (Rat): Ugt2b17, UDP-glucuronosyltransferase 2B17 (P08542; physiological direction left-to-right; experimental; PMID:18719240); Ugt2a1, UDP-glucuronosyltransferase 2A1 (P36510; physiological direction left-to-right; by similarity); Ugt2b7, UDP-glucuronosyltransferase 2B7 (Q62789; physiological direction left-to-right; by similarity)
- Mus musculus (Mouse): Ugt2b17, UDP-glucuronosyltransferase 2B17 (P17717; physiological direction left-to-right; by similarity); Ugt2a1, UDP-glucuronosyltransferase 2A1 (Q80X89; physiological direction left-to-right; by similarity)

Literature: PMID:18719240

These participants make up RHEA:52872: 17alpha-estradiol + UDP-alpha-D-glucuronate = 17alpha-estradiol 17-O-(beta-D-glucuronate) + UDP + H(+)
